TSC11, Tsc11p (Saccharomyces cerevisiae S288c)
==============================================

Lipid-related gene in the LIPID MAPS Proteome Database (LMP006901). Gene ID 856828. UniProt P40061.

Synonyms: AVO3
Alternate names: Tsc11p
Function: Essential component of TORC2, which regulates cell cycle-dependent polarization of the actin-cytoskeleton and cell wall integrity. TORC2 controls polarity of the actin cytoskeleton, which is required for orienting the secretory pathway toward discrete growth sites, via the RHO1/PKC1/MAPK cell integrity pathway. TSC11 may exert its functions through two distinct mechanisms, one mediated by AVO1 and the other mediated by AVO2 and SLM1. {ECO:0000269 PubMed:15809876}.
Ptm: Phosphorylated by TOR2; when part of TORC2. {ECO:0000269 PubMed:16002396, ECO:0000269 PubMed:17330950, ECO:0000269 PubMed:18407956, ECO:0000269 PubMed:19779198}.
Similarity: Belongs to the pianissimo family. {ECO:0000305}.
Similarity: Contains 1 N-terminal Ras-GEF domain. {ECO:0000305}.
Subcellular Location: Cell membrane {ECO:0000269 PubMed:12631735}; Peripheral membrane protein {ECO:0000269 PubMed:12631735}; Cytoplasmic side {ECO:0000269 PubMed:12631735}. Vacuole membrane {ECO:0000269 PubMed:12631735}; Peripheral membrane protein {ECO:0000269 PubMed:12631735}; Cytoplasmic side {ECO:0000269 PubMed:12631735}.
Subunit: The target of rapamycin complex 2 (TORC2) is composed of at least AVO1, AVO2, BIT61, LST8, TOR2 and TSC11. TORC2 likely forms a homodimer. Contrary to TORC1, TORC2 does not bind to and is not sensitive to FKBP-rapamycin. TSC11 binds to the N-terminal HEAT repeat region in TOR2 and is required for TORC2 integrity by tethering AVO1 and AVO2 to the complex. {ECO:0000269 PubMed:12408816, ECO:0000269 PubMed:12631735, ECO:0000269 PubMed:16002396}.
Reactome pathways: CD28 dependent PI3K/Akt signaling; Constitutive PI3K/AKT Signaling in Cancer; PI3K/AKT Signaling in Cancer; VEGFR2 mediated vascular permeability
GO function: guanyl-nucleotide exchange factor activity (IEA)
GO process: establishment or maintenance of actin cytoskeleton polarity (IMP); fungal-type cell wall organization (IMP); regulation of cell growth (IPI); sphingolipid biosynthetic process (IGI); TOR signaling (IC)
GO component: plasma membrane (IEA); TORC2 complex (IPI); vacuole (IEA)
Domains: Armadillo-like helical; Armadillo-type fold; Pianissimo family; Rapamycin-insensitive companion of mTOR, N-terminal domain; Rapamycin-insensitive companion of mTOR, domain 4; Rapamycin-insensitive companion of mTOR, domain 5; Rapamycin-insensitive companion of mTOR, middle domain